MNXR199880: reaction in the MetaNetX namespace

Reaction: 2-methylpropanoyl-CoA (MNXM1104531) + urauchimycin B (MNXM1559789) = Antimycin A7a (MNXM1384684) + CoA (MNXM727276)
Mass and charge balanced.
EC numbers: 2.3.1.M107

The same reaction in each source database:
- MetaCyc RXN-23208: isobutanoyl-CoA + urauchimycin B => antimycin A7a + coenzyme A
